iSFV_1184: Glycerophospholipid Metabolism (part 2 of 2)
Organism: Shigella flexneri 5 str. 8401
224 reactions and 22 genes.

114. Acyl-(acyl carrier protein):phosphate acyltransferase (C16:1) (ACPPAT161)
   H+ + Cis-hexadec-9-enoyl-[acyl-carrier protein] (n-C16:1) + Phosphate => Acyl carrier protein + Hexadecanoyl-phosphate (n-C16:1)  (cytosol)
   Genes: acpP [SFV_1114] and plsX [SFV_1110]

115. Acylphosphatase (C16:1) (APH161)
   H2O + Hexadecanoyl-phosphate (n-C16:1) => 2 H+ + Hexadecenoate (n-C16:1) + Phosphate  (cytosol)
   Genes: yccX

116. 2-acyl-glycerophospho-ethanolamine acyltransferase (n-C16:1) (2AGPEAT161)
   2-Acyl-sn-glycero-3-phosphoethanolamine (n-C16:1) + ATP + Hexadecenoate (n-C16:1) => AMP + Phosphatidylethanolamine (dihexadec-9enoyl, n-C16:1) + Diphosphate  (cytosol)
   Genes: aas [SFV_2914]

117. 2-acyl-glycerophospho-glycerol acyltransferase (n-C16:1) (2AGPGAT161)
   2-Acyl-sn-glycero-3-phosphoglycerol (n-C16:1) + ATP + Hexadecenoate (n-C16:1) => AMP + Phosphatidylglycerol (dihexadec-9-enoyl, n-C16:1) + Diphosphate  (cytosol)
   Genes: aas [SFV_2914]

118. Acyl-(acyl carrier protein):phosphate acyltransferase (C18:0) (ACPPAT180)
   H+ + Octadecanoyl-ACP (n-C18:0ACP) + Phosphate => Acyl carrier protein + Octadecanoyl-phosphate (n-C18:0)  (cytosol)
   Genes: acpP [SFV_1114] and plsX [SFV_1110]

119. Acylphosphatase (C18:0) (APH180)
   H2O + Octadecanoyl-phosphate (n-C18:0) => 2 H+ + Octadecanoate (n-C18:0) + Phosphate  (cytosol)
   Genes: yccX

120. 2-acyl-glycerophospho-ethanolamine acyltransferase (n-C18:0) (2AGPEAT180), EC 2.3.1.40
   2-Acyl-sn-glycero-3-phosphoethanolamine (n-C18:0) + ATP + Octadecanoate (n-C18:0) => AMP + Phosphatidylethanolamine (dioctadecanoyl, n-C18:0) + Diphosphate  (cytosol)
   Genes: aas [SFV_2914]

121. 2-acyl-glycerophospho-glycerol acyltransferase (n-C18:0) (2AGPGAT180)
   2-Acyl-sn-glycero-3-phosphoglycerol (n-C18:0) + ATP + Octadecanoate (n-C18:0) => AMP + Phosphatidylglycerol (dioctadecanoyl, n-C18:0) + Diphosphate  (cytosol)
   Genes: aas [SFV_2914]

122. Acyl-(acyl carrier protein):phosphate acyltransferase (C18:1) (ACPPAT181)
   H+ + Cis-octadec-11-enoyl-[acyl-carrier protein] (n-C18:1) + Phosphate => Acyl carrier protein + Octadecanoyl-phosphate (n-C18:1)  (cytosol)
   Genes: acpP [SFV_1114] and plsX [SFV_1110]

123. Acylphosphatase (C18:1) (APH181)
   H2O + Octadecanoyl-phosphate (n-C18:1) => 2 H+ + Octadecenoate (n-C18:1) + Phosphate  (cytosol)
   Genes: yccX

124. 2-acyl-glycerophospho-ethanolamine acyltransferase (n-C18:1) (2AGPEAT181)
   2-Acyl-sn-glycero-3-phosphoethanolamine (n-C18:1) + ATP + Octadecenoate (n-C18:1) => AMP + Phosphatidylethanolamine (dioctadec-11-enoyl, n-C18:1) + Diphosphate  (cytosol)
   Genes: aas [SFV_2914]

125. 2-acyl-glycerophospho-glycerol acyltransferase (n-C18:1) (2AGPGAT181)
   2-Acyl-sn-glycero-3-phosphoglycerol (n-C18:1) + ATP + Octadecenoate (n-C18:1) => AMP + Phosphatidylglycerol (dioctadec-11-enoyl, n-C18:1) + Diphosphate  (cytosol)
   Genes: aas [SFV_2914]

126. Lysophospholipase L2 (2-acylglycerophosphoethanolamine, n-C16:0) (LPLIPAL2E160), EC 3.1.1.5
   2-Acyl-sn-glycero-3-phosphoethanolamine (n-C16:0) + H2O => Sn-Glycero-3-phosphoethanolamine + H+ + Hexadecanoate (n-C16:0)  (cytosol)
   Genes: pldB [SFV_3673]

127. Lysophospholipase L2 (2-acylglycerophosphoethanolamine, n-C16:1) (LPLIPAL2E161)
   2-Acyl-sn-glycero-3-phosphoethanolamine (n-C16:1) + H2O => Sn-Glycero-3-phosphoethanolamine + H+ + Hexadecenoate (n-C16:1)  (cytosol)
   Genes: pldB [SFV_3673]

128. Lysophospholipase L2 (2-acylglycerophosphoethanolamine, n-C18:0) (LPLIPAL2E180), EC 3.1.1.5
   2-Acyl-sn-glycero-3-phosphoethanolamine (n-C18:0) + H2O => Sn-Glycero-3-phosphoethanolamine + H+ + Octadecanoate (n-C18:0)  (cytosol)
   Genes: pldB [SFV_3673]

129. Lysophospholipase L2 (2-acylglycerophosphoethanolamine, n-C18:1) (LPLIPAL2E181)
   2-Acyl-sn-glycero-3-phosphoethanolamine (n-C18:1) + H2O => Sn-Glycero-3-phosphoethanolamine + H+ + Octadecenoate (n-C18:1)  (cytosol)
   Genes: pldB [SFV_3673]

130. Glycerophosphodiester phosphodiesterase (Glycerophosphocholine) (GPDDA1), EC 3.1.4.46, 3.1.4.2
   Sn-Glycero-3-phosphocholine + H2O => Choline + Glycerol 3-phosphate + H+  (cytosol)
   Genes: ugpQ [SFV_3452]

131. Lysophospholipase L2 (2-acylglycerophosphoglycerol, n-C12:0) (LPLIPAL2G120)
   2-Acyl-sn-glycero-3-phosphoglycerol (n-C12:0) + H2O => Dodecanoate (n-C12:0) + Glycerophosphoglycerol + H+  (cytosol)
   Genes: pldB [SFV_3673]

132. Lysophospholipase L2 (2-acylglycerophosphoglycerol, n-C14:0) (LPLIPAL2G140)
   2-Acyl-sn-glycero-3-phosphoglycerol (n-C14:0) + H2O => Glycerophosphoglycerol + H+ + Tetradecanoate (n-C14:0)  (cytosol)
   Genes: pldB [SFV_3673]

133. Lysophospholipase L2 (2-acylglycerophosphoglycerol, n-C14:1) (LPLIPAL2G141)
   2-Acyl-sn-glycero-3-phosphoglycerol (n-C14:1) + H2O => Glycerophosphoglycerol + H+ + Tetradecenoate (n-C14:1)  (cytosol)
   Genes: pldB [SFV_3673]

134. Lysophospholipase L2 (2-acylglycerophosphoglycerol, n-C16:0) (LPLIPAL2G160)
   2-Acyl-sn-glycero-3-phosphoglycerol (n-C16:0) + H2O => Glycerophosphoglycerol + H+ + Hexadecanoate (n-C16:0)  (cytosol)
   Genes: pldB [SFV_3673]

135. Lysophospholipase L2 (2-acylglycerophosphoglycerol, n-C16:1) (LPLIPAL2G161)
   2-Acyl-sn-glycero-3-phosphoglycerol (n-C16:1) + H2O => Glycerophosphoglycerol + H+ + Hexadecenoate (n-C16:1)  (cytosol)
   Genes: pldB [SFV_3673]

136. Lysophospholipase L2 (2-acylglycerophosphoglycerol, n-C18:0) (LPLIPAL2G180)
   2-Acyl-sn-glycero-3-phosphoglycerol (n-C18:0) + H2O => Glycerophosphoglycerol + H+ + Octadecanoate (n-C18:0)  (cytosol)
   Genes: pldB [SFV_3673]

137. Lysophospholipase L2 (2-acylglycerophosphoglycerol, n-C18:1) (LPLIPAL2G181)
   2-Acyl-sn-glycero-3-phosphoglycerol (n-C18:1) + H2O => Glycerophosphoglycerol + H+ + Octadecenoate (n-C18:1)  (cytosol)
   Genes: pldB [SFV_3673]

138. Glycerophosphodiester phosphodiesterase (Glycerophosphocholine) (GPDDA1pp), EC 3.1.4.46, 3.1.4.2
   Sn-Glycero-3-phosphocholine + H2O => Choline + Glycerol 3-phosphate + H+  (periplasm)
   Genes: glpQ [SFV_2311]

139. Glycerophosphodiester phosphodiesterase (Glycerophosphoethanolamine) (GPDDA2pp), EC 3.1.4.46, 3.1.4.2
   Sn-Glycero-3-phosphoethanolamine + H2O => Ethanolamine + Glycerol 3-phosphate + H+  (periplasm)
   Genes: glpQ [SFV_2311]

140. Lysophospholipase L2 (2-acylglycerophosphotidate, n-C12:0) (LPLIPAL2A120), EC 3.1.1.5
   2-dodecanoyl-sn-glycerol 3-phosphate + H2O => Dodecanoate (n-C12:0) + Glycerol 3-phosphate + 2 H+  (cytosol)
   Genes: pldB [SFV_3673]

141. Lysophospholipase L2 (2-acylglycerophosphotidate, n-C14:0) (LPLIPAL2A140), EC 3.1.1.5
   2-tetradecanoyl-sn-glycerol 3-phosphate + H2O => Glycerol 3-phosphate + 2 H+ + Tetradecanoate (n-C14:0)  (cytosol)
   Genes: pldB [SFV_3673]

142. Glycerophosphodiester phosphodiesterase (Glycerophosphoserine) (GPDDA3), EC 3.1.4.46
   Glycerophosphoserine + H2O => Glycerol 3-phosphate + H+ + L-Serine  (cytosol)
   Genes: ugpQ [SFV_3452]

143. Lysophospholipase L2 (2-acylglycerophosphotidate, n-C14:1) (LPLIPAL2A141), EC 3.1.1.5
   2-tetradec-7-enoyl-sn-glycerol 3-phosphate + H2O => Glycerol 3-phosphate + 2 H+ + Tetradecenoate (n-C14:1)  (cytosol)
   Genes: pldB [SFV_3673]

144. Lysophospholipase L2 (2-acylglycerophosphotidate, n-C16:0) (LPLIPAL2A160), EC 3.1.1.5
   2-hexadecanoyl-sn-glycerol 3-phosphate + H2O => Glycerol 3-phosphate + 2 H+ + Hexadecanoate (n-C16:0)  (cytosol)
   Genes: pldB [SFV_3673]

145. Lysophospholipase L2 (2-acylglycerophosphotidate, n-C16:1) (LPLIPAL2A161)
   2-hexadec-9-enoyl-sn-glycerol 3-phosphate + H2O => Glycerol 3-phosphate + 2 H+ + Hexadecenoate (n-C16:1)  (cytosol)
   Genes: pldB [SFV_3673]

146. Lysophospholipase L2 (2-acylglycerophosphotidate, n-C18:0) (LPLIPAL2A180), EC 3.1.1.5
   2-octadecanoyl-sn-glycerol 3-phosphate + H2O => Glycerol 3-phosphate + 2 H+ + Octadecanoate (n-C18:0)  (cytosol)
   Genes: pldB [SFV_3673]

147. Lysophospholipase L2 (2-acylglycerophosphotidate, n-C18:1) (LPLIPAL2A181)
   2-octadec-11-enoyl-sn-glycerol 3-phosphate + H2O => Glycerol 3-phosphate + 2 H+ + Octadecenoate (n-C18:1)  (cytosol)
   Genes: pldB [SFV_3673]

148. Glycerophosphodiester phosphodiesterase (Glycerophosphoserine) (GPDDA3pp), EC 3.1.4.46
   Glycerophosphoserine + H2O => Glycerol 3-phosphate + H+ + L-Serine  (periplasm)
   Genes: glpQ [SFV_2311]

149. Lysophospholipase L2 (2-acylglycerophosphoethanolamine, n-C12:0) (LPLIPAL2E120)
   2-Acyl-sn-glycero-3-phosphoethanolamine (n-C12:0) + H2O => Dodecanoate (n-C12:0) + Sn-Glycero-3-phosphoethanolamine + H+  (cytosol)
   Genes: pldB [SFV_3673]

150. Lysophospholipase L2 (2-acylglycerophosphoethanolamine, n-C14:0) (LPLIPAL2E140)
   2-Acyl-sn-glycero-3-phosphoethanolamine (n-C14:0) + H2O => Sn-Glycero-3-phosphoethanolamine + H+ + Tetradecanoate (n-C14:0)  (cytosol)
   Genes: pldB [SFV_3673]

151. Lysophospholipase L2 (2-acylglycerophosphoethanolamine, n-C14:1) (LPLIPAL2E141)
   2-Acyl-sn-glycero-3-phosphoethanolamine (n-C14:1) + H2O => Sn-Glycero-3-phosphoethanolamine + H+ + Tetradecenoate (n-C14:1)  (cytosol)
   Genes: pldB [SFV_3673]

152. Glycerophosphodiester phosphodiesterase (Glycerophosphoglycerol) (GPDDA4pp), EC 3.1.4.46
   Glycerophosphoglycerol + H2O => Glycerol 3-phosphate + Glycerol + H+  (periplasm)
   Genes: glpQ [SFV_2311]

153. Cardiolipin synthase (periplasmic, n-C12:0) (CLPNS120pp)
   2 Phosphatidylglycerol (didodecanoyl, n-C12:0) <=> Cardiolipin (tetradodecanoyl, n-C12:0) + Glycerol  (periplasm)
   Genes: ybhO [SFV_0772] or cls [SFV_1261]

154. Cardiolipin hydrolase (periplasm, n-C12:0) (CLPNH120pp)
   Cardiolipin (tetradodecanoyl, n-C12:0) + H2O => H+ + 1,2-didodecanoyl-sn-glycerol 3-phosphate + Phosphatidylglycerol (didodecanoyl, n-C12:0)  (periplasm)

155. Phosphatidate phosphatase (periplasmic, n-C12:0) (PAPA120pp)
   H2O + 1,2-didodecanoyl-sn-glycerol 3-phosphate => 1,2-Diacyl-sn-glycerol (didodecanoyl, n-C12:0) + Phosphate  (periplasm)
   Genes: pgpB [SFV_1291]

156. Phospholipase A1 (phosphatidate, n-C12:0) (periplasm) (PLIPA1A120pp), EC 3.1.1.32
   H2O + 1,2-didodecanoyl-sn-glycerol 3-phosphate => 2-dodecanoyl-sn-glycerol 3-phosphate + Dodecanoate (n-C12:0)  (periplasm)
   Genes: pldA [SFV_3677]

157. Phospholipase A2 (phosphatidate, n-C12:0) (periplasm) (PLIPA2A120pp), EC 3.1.1.4
   H2O + 1,2-didodecanoyl-sn-glycerol 3-phosphate => 1-dodecanoyl-sn-glycerol 3-phosphate + Dodecanoate (n-C12:0) + H+  (periplasm)
   Genes: pldA [SFV_3677]

158. Phospholipase A1 (phosphatidylglycerol, n-C12:0) (periplasm) (PLIPA1G120pp)
   H2O + Phosphatidylglycerol (didodecanoyl, n-C12:0) => 2-Acyl-sn-glycero-3-phosphoglycerol (n-C12:0) + Dodecanoate (n-C12:0) + H+  (periplasm)
   Genes: pldA [SFV_3677]

159. Phospholipase A2 (phosphatidylglycerol, n-C12:0) (periplasm) (PLIPA2G120pp)
   H2O + Phosphatidylglycerol (didodecanoyl, n-C12:0) => 1-Acyl-sn-glycero-3-phosphoglycerol (n-C12:0) + Dodecanoate (n-C12:0) + H+  (periplasm)
   Genes: pldA [SFV_3677]

160. Cardiolipin synthase (periplasmic, n-C14:0) (CLPNS140pp)
   2 Phosphatidylglycerol (ditetradecanoyl, n-C14:0) <=> Cardiolipin (tetratetradecanoyl, n-C14:0) + Glycerol  (periplasm)
   Genes: cls [SFV_1261] or ybhO [SFV_0772]

161. Cardiolipin hydrolase (periplasm, n-C14:0) (CLPNH140pp)
   Cardiolipin (tetratetradecanoyl, n-C14:0) + H2O => H+ + 1,2-ditetradecanoyl-sn-glycerol 3-phosphate + Phosphatidylglycerol (ditetradecanoyl, n-C14:0)  (periplasm)

162. Phosphatidate phosphatase (periplasmic, n-C14:0) (PAPA140pp)
   H2O + 1,2-ditetradecanoyl-sn-glycerol 3-phosphate => 1,2-Diacyl-sn-glycerol (ditetradecanoyl, n-C14:0) + Phosphate  (periplasm)
   Genes: pgpB [SFV_1291]

163. Phospholipase A1 (phosphatidate, n-C14:0) (periplasm) (PLIPA1A140pp), EC 3.1.1.32
   H2O + 1,2-ditetradecanoyl-sn-glycerol 3-phosphate => 2-tetradecanoyl-sn-glycerol 3-phosphate + Tetradecanoate (n-C14:0)  (periplasm)
   Genes: pldA [SFV_3677]

164. Phospholipase A2 (phosphatidate, n-C14:0) (periplasm) (PLIPA2A140pp), EC 3.1.1.4
   H2O + 1,2-ditetradecanoyl-sn-glycerol 3-phosphate => 1-tetradecanoyl-sn-glycerol 3-phosphate + H+ + Tetradecanoate (n-C14:0)  (periplasm)
   Genes: pldA [SFV_3677]

165. Phospholipase A1 (phosphatidylglycerol, n-C14:0) (periplasm) (PLIPA1G140pp)
   H2O + Phosphatidylglycerol (ditetradecanoyl, n-C14:0) => 2-Acyl-sn-glycero-3-phosphoglycerol (n-C14:0) + H+ + Tetradecanoate (n-C14:0)  (periplasm)
   Genes: pldA [SFV_3677]

166. Phospholipase A2 (phosphatidylglycerol, n-C14:0) (periplasm) (PLIPA2G140pp)
   H2O + Phosphatidylglycerol (ditetradecanoyl, n-C14:0) => 1-Acyl-sn-glycero-3-phosphoglycerol (n-C14:0) + H+ + Tetradecanoate (n-C14:0)  (periplasm)
   Genes: pldA [SFV_3677]

167. Cardiolipin synthase (periplasmic, n-C14:1) (CLPNS141pp)
   2 Phosphatidylglycerol (ditetradec-7-enoyl, n-C14:1) <=> Cardiolipin (tetratetradec-7-enoyl, n-C14:1) + Glycerol  (periplasm)
   Genes: ybhO [SFV_0772] or cls [SFV_1261]

168. Cardiolipin hydrolase (periplasm, n-C14:1) (CLPNH141pp)
   Cardiolipin (tetratetradec-7-enoyl, n-C14:1) + H2O => H+ + 1,2-ditetradec-7-enoyl-sn-glycerol 3-phosphate + Phosphatidylglycerol (ditetradec-7-enoyl, n-C14:1)  (periplasm)

169. Phosphatidate phosphatase (periplasmic, n-C14:1) (PAPA141pp)
   H2O + 1,2-ditetradec-7-enoyl-sn-glycerol 3-phosphate => 1,2-Diacyl-sn-glycerol (ditetradec-7-enoyl, n-C14:1) + Phosphate  (periplasm)
   Genes: pgpB [SFV_1291]

170. Phospholipase A1 (phosphatidate, n-C14:1) (periplasm) (PLIPA1A141pp), EC 3.1.1.32
   H2O + 1,2-ditetradec-7-enoyl-sn-glycerol 3-phosphate => 2-tetradec-7-enoyl-sn-glycerol 3-phosphate + Tetradecenoate (n-C14:1)  (periplasm)
   Genes: pldA [SFV_3677]

171. Phospholipase A2 (phosphatidate, n-C14:1) (periplasm) (PLIPA2A141pp), EC 3.1.1.4
   H2O + 1,2-ditetradec-7-enoyl-sn-glycerol 3-phosphate => 1-tetradec-7-enoyl-sn-glycerol 3-phosphate + H+ + Tetradecenoate (n-C14:1)  (periplasm)
   Genes: pldA [SFV_3677]

172. Phospholipase A1 (phosphatidylglycerol, n-C14:1) (periplasm) (PLIPA1G141pp)
   H2O + Phosphatidylglycerol (ditetradec-7-enoyl, n-C14:1) => 2-Acyl-sn-glycero-3-phosphoglycerol (n-C14:1) + H+ + Tetradecenoate (n-C14:1)  (periplasm)
   Genes: pldA [SFV_3677]

173. Phospholipase A2 (phosphatidylglycerol, n-C14:1) (periplasm) (PLIPA2G141pp)
   H2O + Phosphatidylglycerol (ditetradec-7-enoyl, n-C14:1) => 1-Acyl-sn-glycero-3-phosphoglycerol (n-C14:1) + H+ + Tetradecenoate (n-C14:1)  (periplasm)
   Genes: pldA [SFV_3677]

174. Cardiolipin synthase (periplasmic, n-C16:0) (CLPNS160pp)
   2 Phosphatidylglycerol (dihexadecanoyl, n-C16:0) <=> Cardiolipin (tetrahexadecanoyl, n-C16:0) + Glycerol  (periplasm)
   Genes: ybhO [SFV_0772] or cls [SFV_1261]

175. Cardiolipin hydrolase (periplasm, n-C16:0) (CLPNH160pp)
   Cardiolipin (tetrahexadecanoyl, n-C16:0) + H2O => H+ + 1,2-dihexadecanoyl-sn-glycerol 3-phosphate + Phosphatidylglycerol (dihexadecanoyl, n-C16:0)  (periplasm)

176. Phosphatidate phosphatase (periplasmic, n-C16:0) (PAPA160pp), EC 3.1.3.4
   H2O + 1,2-dihexadecanoyl-sn-glycerol 3-phosphate => 1,2-Diacyl-sn-glycerol (dihexadecanoyl, n-C16:0) + Phosphate  (periplasm)
   Genes: pgpB [SFV_1291]

177. Phospholipase A1 (phosphatidate, n-C16:0) (periplasm) (PLIPA1A160pp), EC 3.1.1.32
   H2O + 1,2-dihexadecanoyl-sn-glycerol 3-phosphate => 2-hexadecanoyl-sn-glycerol 3-phosphate + Hexadecanoate (n-C16:0)  (periplasm)
   Genes: pldA [SFV_3677]

178. Phospholipase A2 (phosphatidate, n-C16:0) (periplasm) (PLIPA2A160pp), EC 3.1.1.4
   H2O + 1,2-dihexadecanoyl-sn-glycerol 3-phosphate => 1-hexadecanoyl-sn-glycerol 3-phosphate + H+ + Hexadecanoate (n-C16:0)  (periplasm)
   Genes: pldA [SFV_3677]

179. Phospholipase A1 (phosphatidylglycerol, n-C16:0) (periplasm) (PLIPA1G160pp)
   H2O + Phosphatidylglycerol (dihexadecanoyl, n-C16:0) => 2-Acyl-sn-glycero-3-phosphoglycerol (n-C16:0) + H+ + Hexadecanoate (n-C16:0)  (periplasm)
   Genes: pldA [SFV_3677]

180. Phospholipase A2 (phosphatidylglycerol, n-C16:0) (periplasm) (PLIPA2G160pp)
   H2O + Phosphatidylglycerol (dihexadecanoyl, n-C16:0) => 1-Acyl-sn-glycero-3-phosphoglycerol (n-C16:0) + H+ + Hexadecanoate (n-C16:0)  (periplasm)
   Genes: pldA [SFV_3677]

181. Cardiolipin synthase (periplasmic, n-C16:1) (CLPNS161pp)
   2 Phosphatidylglycerol (dihexadec-9-enoyl, n-C16:1) <=> Cardiolipin (tetrahexadec-9-enoyl, n-C16:1) + Glycerol  (periplasm)
   Genes: cls [SFV_1261] or ybhO [SFV_0772]

182. Cardiolipin hydrolase (periplasm, n-C16:1) (CLPNH161pp)
   Cardiolipin (tetrahexadec-9-enoyl, n-C16:1) + H2O => H+ + 1,2-dihexadec-9-enoyl-sn-glycerol 3-phosphate + Phosphatidylglycerol (dihexadec-9-enoyl, n-C16:1)  (periplasm)

183. Phosphatidate phosphatase (periplasmic, n-C16:1) (PAPA161pp)
   H2O + 1,2-dihexadec-9-enoyl-sn-glycerol 3-phosphate => 1,2-Diacyl-sn-glycerol (dihexadec-9-enoyl, n-C16:1) + Phosphate  (periplasm)
   Genes: pgpB [SFV_1291]

184. Phospholipase A1 (phosphatidate, n-C16:1) (periplasm) (PLIPA1A161pp)
   H2O + 1,2-dihexadec-9-enoyl-sn-glycerol 3-phosphate => 2-hexadec-9-enoyl-sn-glycerol 3-phosphate + Hexadecenoate (n-C16:1)  (periplasm)
   Genes: pldA [SFV_3677]

185. Phospholipase A2 (phosphatidate, n-C16:1) (periplasm) (PLIPA2A161pp)
   H2O + 1,2-dihexadec-9-enoyl-sn-glycerol 3-phosphate => 1-hexadec-9-enoyl-sn-glycerol 3-phosphate + H+ + Hexadecenoate (n-C16:1)  (periplasm)
   Genes: pldA [SFV_3677]

186. Phospholipase A1 (phosphatidylglycerol, n-C16:1) (periplasm) (PLIPA1G161pp)
   H2O + Phosphatidylglycerol (dihexadec-9-enoyl, n-C16:1) => 2-Acyl-sn-glycero-3-phosphoglycerol (n-C16:1) + H+ + Hexadecenoate (n-C16:1)  (periplasm)
   Genes: pldA [SFV_3677]

187. Phospholipase A2 (phosphatidylglycerol, n-C16:1) (periplasm) (PLIPA2G161pp)
   H2O + Phosphatidylglycerol (dihexadec-9-enoyl, n-C16:1) => 1-Acyl-sn-glycero-3-phosphoglycerol (n-C16:1) + H+ + Hexadecenoate (n-C16:1)  (periplasm)
   Genes: pldA [SFV_3677]

188. Cardiolipin synthase (periplasmic, n-C18:0) (CLPNS180pp)
   2 Phosphatidylglycerol (dioctadecanoyl, n-C18:0) <=> Cardiolipin (tetraoctadecanoyl, n-C18:0) + Glycerol  (periplasm)
   Genes: ybhO [SFV_0772] or cls [SFV_1261]

189. Cardiolipin hydrolase (periplasm, n-C18:0) (CLPNH180pp)
   Cardiolipin (tetraoctadecanoyl, n-C18:0) + H2O => H+ + 1,2-dioctadecanoyl-sn-glycerol 3-phosphate + Phosphatidylglycerol (dioctadecanoyl, n-C18:0)  (periplasm)

190. Phosphatidate phosphatase (periplasmic, n-C18:0) (PAPA180pp)
   H2O + 1,2-dioctadecanoyl-sn-glycerol 3-phosphate => 1,2-Diacyl-sn-glycerol (dioctadecanoyl, n-C18:0) + Phosphate  (periplasm)
   Genes: pgpB [SFV_1291]

191. Phospholipase A1 (phosphatidate, n-C18:0) (periplasm) (PLIPA1A180pp), EC 3.1.1.32
   H2O + 1,2-dioctadecanoyl-sn-glycerol 3-phosphate => 2-octadecanoyl-sn-glycerol 3-phosphate + Octadecanoate (n-C18:0)  (periplasm)
   Genes: pldA [SFV_3677]

192. Phospholipase A2 (phosphatidate, n-C18:0) (periplasm) (PLIPA2A180pp), EC 3.1.1.4
   H2O + 1,2-dioctadecanoyl-sn-glycerol 3-phosphate => 1-octadecanoyl-sn-glycerol 3-phosphate + H+ + Octadecanoate (n-C18:0)  (periplasm)
   Genes: pldA [SFV_3677]

193. Phospholipase A1 (phosphatidylglycerol, n-C18:0) (periplasm) (PLIPA1G180pp)
   H2O + Phosphatidylglycerol (dioctadecanoyl, n-C18:0) => 2-Acyl-sn-glycero-3-phosphoglycerol (n-C18:0) + H+ + Octadecanoate (n-C18:0)  (periplasm)
   Genes: pldA [SFV_3677]

194. Phospholipase A2 (phosphatidylglycerol, n-C18:0) (periplasm) (PLIPA2G180pp)
   H2O + Phosphatidylglycerol (dioctadecanoyl, n-C18:0) => 1-Acyl-sn-glycero-3-phosphoglycerol (n-C18:0) + H+ + Octadecanoate (n-C18:0)  (periplasm)
   Genes: pldA [SFV_3677]

195. Cardiolipin synthase (periplasmic, n-C18:1) (CLPNS181pp)
   2 Phosphatidylglycerol (dioctadec-11-enoyl, n-C18:1) <=> Cardiolipin (tetraoctadec-11-enoyl, n-C18:1) + Glycerol  (periplasm)
   Genes: ybhO [SFV_0772] or cls [SFV_1261]

196. Cardiolipin hydrolase (periplasm, n-C18:1) (CLPNH181pp)
   Cardiolipin (tetraoctadec-11-enoyl, n-C18:1) + H2O => H+ + 1,2-dioctadec-11-enoyl-sn-glycerol 3-phosphate + Phosphatidylglycerol (dioctadec-11-enoyl, n-C18:1)  (periplasm)

197. Phosphatidate phosphatase (periplasmic, n-C18:1) (PAPA181pp)
   H2O + 1,2-dioctadec-11-enoyl-sn-glycerol 3-phosphate => 1,2-Diacyl-sn-glycerol (dioctadec-11-enoyl, n-C18:1) + Phosphate  (periplasm)
   Genes: pgpB [SFV_1291]

198. Phospholipase A1 (phosphatidate, n-C18:1) (periplasm) (PLIPA1A181pp)
   H2O + 1,2-dioctadec-11-enoyl-sn-glycerol 3-phosphate => 2-octadec-11-enoyl-sn-glycerol 3-phosphate + Octadecenoate (n-C18:1)  (periplasm)
   Genes: pldA [SFV_3677]

199. Phospholipase A2 (phosphatidate, n-C18:1) (periplasm) (PLIPA2A181pp)
   H2O + 1,2-dioctadec-11-enoyl-sn-glycerol 3-phosphate => 1-octadec-11-enoyl-sn-glycerol 3-phosphate + H+ + Octadecenoate (n-C18:1)  (periplasm)
   Genes: pldA [SFV_3677]

200. Phospholipase A1 (phosphatidylglycerol, n-C18:1) (periplasm) (PLIPA1G181pp)
   H2O + Phosphatidylglycerol (dioctadec-11-enoyl, n-C18:1) => 2-Acyl-sn-glycero-3-phosphoglycerol (n-C18:1) + H+ + Octadecenoate (n-C18:1)  (periplasm)
   Genes: pldA [SFV_3677]

201. Phospholipase A2 (phosphatidylglycerol, n-C18:1) (periplasm) (PLIPA2G181pp)
   H2O + Phosphatidylglycerol (dioctadec-11-enoyl, n-C18:1) => 1-Acyl-sn-glycero-3-phosphoglycerol (n-C18:1) + H+ + Octadecenoate (n-C18:1)  (periplasm)
   Genes: pldA [SFV_3677]

202. Glycerophosphodiester phosphodiesterase (Glycerophosphoinositol) (GPDDA5), EC 3.1.4.44
   Sn-Glycero-3-phospho-1-inositol + H2O => Glycerol 3-phosphate + H+ + Myo-Inositol  (cytosol)
   Genes: ugpQ [SFV_3452]

203. Glycerophosphodiester phosphodiesterase (Glycerophosphoinositol) (GPDDA5pp), EC 3.1.4.44
   Sn-Glycero-3-phospho-1-inositol + H2O => Glycerol 3-phosphate + H+ + Myo-Inositol  (periplasm)
   Genes: glpQ [SFV_2311]

204. Phosphatidylglycerol phosphate phosphatase (periplasm, n-C14:0) (PGPP120pp), EC 3.1.3.27
   H2O + Phosphatidylglycerophosphate (didodecanoyl, n-C12:0) => Phosphatidylglycerol (didodecanoyl, n-C12:0) + Phosphate  (periplasm)
   Genes: pgpA [SFV_0383] or pgpB [SFV_1291]

205. Phosphatidylglycerol phosphate phosphatase (periplasm, n-C14:0) (PGPP140pp)
   H2O + Phosphatidylglycerophosphate (ditetradecanoyl, n-C14:0) => Phosphatidylglycerol (ditetradecanoyl, n-C14:0) + Phosphate  (periplasm)
   Genes: pgpA [SFV_0383] or pgpB [SFV_1291]

206. Phosphatidylglycerol phosphate phosphatase (periplasm, n-C14:1) (PGPP141pp)
   H2O + Phosphatidylglycerophosphate (ditetradec-7-enoyl, n-C14:1) => Phosphatidylglycerol (ditetradec-7-enoyl, n-C14:1) + Phosphate  (periplasm)
   Genes: pgpA [SFV_0383] or pgpB [SFV_1291]

207. Phosphatidylglycerol phosphate phosphatase (periplasm, n-C16:0) (PGPP160pp), EC 3.1.3.27
   H2O + Phosphatidylglycerophosphate (dihexadecanoyl, n-C16:0) => Phosphatidylglycerol (dihexadecanoyl, n-C16:0) + Phosphate  (periplasm)
   Genes: pgpA [SFV_0383] or pgpB [SFV_1291]

208. Phosphatidylglycerol phosphate phosphatase (periplasm, n-C16:1) (PGPP161pp), EC 3.1.3.27
   H2O + Phosphatidylglycerophosphate (dihexadec-9-enoyl, n-C16:1) => Phosphatidylglycerol (dihexadec-9-enoyl, n-C16:1) + Phosphate  (periplasm)
   Genes: pgpA [SFV_0383] or pgpB [SFV_1291]

209. Phosphatidylglycerol phosphate phosphatase (periplasm, n-C18:0) (PGPP180pp), EC 3.1.3.27
   H2O + Phosphatidylglycerophosphate (dioctadecanoyl, n-C18:0) => Phosphatidylglycerol (dioctadecanoyl, n-C18:0) + Phosphate  (periplasm)
   Genes: pgpA [SFV_0383] or pgpB [SFV_1291]

210. Phosphatidylglycerol phosphate phosphatase (periplasm, n-C18:1) (PGPP181pp), EC 3.1.3.27
   H2O + Phosphatidylglycerophosphate (dioctadec-11-enoyl, n-C18:1) => Phosphatidylglycerol (dioctadec-11-enoyl, n-C18:1) + Phosphate  (periplasm)
   Genes: pgpA [SFV_0383] or pgpB [SFV_1291]

211. Phospholipase A1 (phosphatidylethanolamine, n-C12:0) (periplasm) (PLIPA1E120pp)
   H2O + Phosphatidylethanolamine (didodecanoyl, n-C12:0) => 2-Acyl-sn-glycero-3-phosphoethanolamine (n-C12:0) + Dodecanoate (n-C12:0) + H+  (periplasm)
   Genes: pldA [SFV_3677]

212. Phospholipase A1 (phosphatidylethanolamine, n-C14:0) (periplasm) (PLIPA1E140pp)
   H2O + Phosphatidylethanolamine (ditetradecanoyl, n-C14:0) => 2-Acyl-sn-glycero-3-phosphoethanolamine (n-C14:0) + H+ + Tetradecanoate (n-C14:0)  (periplasm)
   Genes: pldA [SFV_3677]

213. Phospholipase A1 (phosphatidylethanolamine, n-C14:1) (periplasm) (PLIPA1E141pp)
   H2O + Phosphatidylethanolamine (ditetradec-7-enoyl, n-C14:1) => 2-Acyl-sn-glycero-3-phosphoethanolamine (n-C14:1) + H+ + Tetradecenoate (n-C14:1)  (periplasm)
   Genes: pldA [SFV_3677]

214. Phospholipase A1 (phosphatidylethanolamine, n-C16:0) (periplasm) (PLIPA1E160pp), EC 3.1.1.32
   H2O + Phosphatidylethanolamine (dihexadecanoyl, n-C16:0) => 2-Acyl-sn-glycero-3-phosphoethanolamine (n-C16:0) + H+ + Hexadecanoate (n-C16:0)  (periplasm)
   Genes: pldA [SFV_3677]

215. Phospholipase A1 (phosphatidylethanolamine, n-C16:1) (periplasm) (PLIPA1E161pp)
   H2O + Phosphatidylethanolamine (dihexadec-9enoyl, n-C16:1) => 2-Acyl-sn-glycero-3-phosphoethanolamine (n-C16:1) + H+ + Hexadecenoate (n-C16:1)  (periplasm)
   Genes: pldA [SFV_3677]

216. Phospholipase A1 (phosphatidylethanolamine, n-C18:0) (periplasm) (PLIPA1E180pp), EC 3.1.1.32
   H2O + Phosphatidylethanolamine (dioctadecanoyl, n-C18:0) => 2-Acyl-sn-glycero-3-phosphoethanolamine (n-C18:0) + H+ + Octadecanoate (n-C18:0)  (periplasm)
   Genes: pldA [SFV_3677]

217. Phospholipase A1 (phosphatidylethanolamine, n-C18:1) (periplasm) (PLIPA1E181pp)
   H2O + Phosphatidylethanolamine (dioctadec-11-enoyl, n-C18:1) => 2-Acyl-sn-glycero-3-phosphoethanolamine (n-C18:1) + H+ + Octadecenoate (n-C18:1)  (periplasm)
   Genes: pldA [SFV_3677]

218. Phospholipase A2 (phosphatidylethanolamine, n-C12:0) (periplasm) (PLIPA2E120pp)
   H2O + Phosphatidylethanolamine (didodecanoyl, n-C12:0) => 1-Acyl-sn-glycero-3-phosphoethanolamine (n-C12:0) + Dodecanoate (n-C12:0) + H+  (periplasm)
   Genes: pldA [SFV_3677]

219. Phospholipase A2 (phosphatidylethanolamine, n-C14:0) (periplasm) (PLIPA2E140pp)
   H2O + Phosphatidylethanolamine (ditetradecanoyl, n-C14:0) => 1-Acyl-sn-glycero-3-phosphoethanolamine (n-C14:0) + H+ + Tetradecanoate (n-C14:0)  (periplasm)
   Genes: pldA [SFV_3677]

220. Phospholipase A2 (phosphatidylethanolamine, n-C14:1) (periplasm) (PLIPA2E141pp)
   H2O + Phosphatidylethanolamine (ditetradec-7-enoyl, n-C14:1) => 1-Acyl-sn-glycero-3-phosphoethanolamine (n-C14:1) + H+ + Tetradecenoate (n-C14:1)  (periplasm)
   Genes: pldA [SFV_3677]

221. Phospholipase A2 (phosphatidylethanolamine, n-C16:0) (periplasm) (PLIPA2E160pp)
   H2O + Phosphatidylethanolamine (dihexadecanoyl, n-C16:0) => 1-Acyl-sn-glycero-3-phosphoethanolamine (n-C16:0) + H+ + Hexadecanoate (n-C16:0)  (periplasm)
   Genes: pldA [SFV_3677]

222. Phospholipase A2 (phosphatidylethanolamine, n-C16:1) (periplasm) (PLIPA2E161pp)
   H2O + Phosphatidylethanolamine (dihexadec-9enoyl, n-C16:1) => 1-Acyl-sn-glycero-3-phosphoethanolamine (n-C16:1) + H+ + Hexadecenoate (n-C16:1)  (periplasm)
   Genes: pldA [SFV_3677]

223. Phospholipase A2 (phosphatidylethanolamine, n-C18:0) (periplasm) (PLIPA2E180pp)
   H2O + Phosphatidylethanolamine (dioctadecanoyl, n-C18:0) => 1-Acyl-sn-glycero-3-phosphoethanolamine (n-C18:0) + H+ + Octadecanoate (n-C18:0)  (periplasm)
   Genes: pldA [SFV_3677]

224. Phospholipase A2 (phosphatidylethanolamine, n-C18:1) (periplasm) (PLIPA2E181pp)
   H2O + Phosphatidylethanolamine (dioctadec-11-enoyl, n-C18:1) => 1-Acyl-sn-glycero-3-phosphoethanolamine (n-C18:1) + H+ + Octadecenoate (n-C18:1)  (periplasm)
   Genes: pldA [SFV_3677]